Organism: Escherichia coli (strain K12)

Member: Elongation factor P, gene efp (b4147), UniProt P0A6N4
  Location: Cytoplasm
  Function: Involved in peptide bond synthesis. Alleviates ribosome stalling that occurs when 3 or more consecutive proline residues or the sequence Pro-Pro-Gly is present in a protein, by stabilizing the P-site tRNA thus promoting a favorable geometry for peptide bond formation (PubMed:23239623, PubMed:23239624, PubMed:29100052). Alleviates ribosome stalling at di-Pro-containing sequences; in rare cases motifs lacking di-Pro can also be targeted (PubMed:39622818). Beta-lysylation at Lys-34 is required for alleviation. The Pro codons and their context do not affect activity; only consecutive Pro residues (not another amino acid) are affected by EF-P. Has stimulatory effects on peptide bond formation between ribosome-bound initiator tRNA(fMet) and puromycin, and N-acetyl-Phe tRNA(Phe)-primed poly(U)-directed poly(Phe) synthesis. Its function partially overlaps with EfpL and UUP (PubMed:39622818). A tRNA(Pro) in the P-site and guanosine in the first position of the E-site codon promote EF-P (and EfpL) binding to the ribosome (Probable) (PubMed:39622818). Can also cause translational pausing, probably by blocking tRNA translocation to the E-site (PubMed:39622818).
Member: Elongation factor protein EfpL, gene efpL (b2171), UniProt P0A6N8
  Location: Cytoplasm
  Function: Involved in peptide bond synthesis. Alleviates ribosome stalling at di-proline-containing sequences; in rare cases stalled nascent peptides lacking di-Pro can also be rescued. Rescues stalling of the MgtL leader peptide, which has 4 non-consecutive Pro residues in its first 9 residues. Its function partially overlaps with EF-P and UUP. Can also cause translational pausing, probably by blocking tRNA translocation to the E-site. Acts as a sensor for the metabolic state of the cell via lysine acylation (PubMed:39622818). A tRNA(Pro) in the P-site and guanosine in the first position of the E-site codon promote EfpL (and EF-P) binding to the ribosome (Probable) (PubMed:39622818).
  Evidence for the pathway: by sequence model

Pathway: polypeptide chain elongation (protein biosynthesis) in Escherichia coli (strain K12).
